Organism: Homo sapiens
Source: PhosphoSitePlus regulatory sites

Modified sites with a known effect (1):
- S66 phosphorylation: LEYAHRLsQDILCDA | domain SmAKAP | function: molecular association, regulation; protein conformation | protein binding: PKACA (disrupted) | PMID 27028580

Protein: C2orf88 (A-kinase anchoring protein 19)
UniProt: Q9BSF0
